SynGO synapse annotation of Atp8a1
GO-CAM causal activity model. Organism: Mus musculus.
Rationale: Figure 3, S6d: "To identify AP-3-dependent cargo more comprehensively, we used mass spectrometry (MS) with isotopic labeling by tandem mass tags (TMTs) to compare the protein composition of SVs from WT and mocha mice (Supplementary Table 1). ... However, the biggest reduction other than the AP-3 subunits themselves involved the phospholipid flippase ATP8A1, followed closely by its auxiliary subunit TMEM30A (CDC50a)" Figure 4: Loss of AP-3 redistributes ATP8A1 away from SVs. Figure 5: Loss of ATP8A1 impairs release at high frequency. Figure 6: Loss of ATP8A1 reduces the SV association of synapsin. Figure 7: Interaction with synapsin mediates the function of ATP8A1 in transmitter release.. Experimental description: "Atp8a1 knockout (strain no. 006433), Vamp2 knockout (strain no. 006380) and Syt1 knockout (strain no. 002478) mice were obtained from The Jackson Laboratory." antibody; ATP8A1 rabbit polyclonal (1:300 dilution, catalog no. 21565-1-AP) from Proteintech
Gene products: Atp8a1

Annotated activities:
1. activity of Atp8a1 [PMID 37723322]
   part of: synaptic vesicle endocytosis (occurs in glutamatergic synapse (part of hippocampal formation)) [PMID 37723322]